Reaction: NADP(+) (MNXM5) + TRANS-D2-ENOYL-COA (MNXM683727) = a (2E,4E)-(5,6-saturated)-dienoyl-CoA (MNXM729024) + NADPH (MNXM738702)
Not balanced or not checked.
Compounds:
- NADP(+) (MNXM5; chebi:58349), C21H25N7O17P3, charge -3, SMILES NC(=O)C1=CC=C[N+]([C@@H]2O[C@H](COP(=O)([O-])OP(=O)([O-])OC[C@H]3O[C@@H](N4C=NC5=C4N=CN=C5N)[C@H](OP(=O)([O-])[O-])[C@@H]3O)[C@@H](O)[C@H]2O)=C1
- TRANS-D2-ENOYL-COA (MNXM683727; seedM:cpd28232), C25H35N7O17P3S*, charge -4, SMILES [*]C/C=C/C(=O)SCCNC(=O)CCNC(=O)[C@H](O)C(C)(C)COP(=O)([O-])OP(=O)([O-])OC[C@H]1O[C@@H](N2C=NC3=C(N)N=CN=C32)[C@H](O)[C@@H]1OP(=O)([O-])[O-]
- a (2E,4E)-(5,6-saturated)-dienoyl-CoA (MNXM729024; chebi:85111), C27H37N7O17P3S*, charge -4, SMILES [*]C/C=C/C=C/C(=O)SCCNC(=O)CCNC(=O)[C@H](O)C(C)(C)COP(=O)([O-])OP(=O)([O-])OC[C@H]1O[C@@H](N2C=NC3=C2N=CN=C3N)[C@H](O)[C@@H]1OP(=O)([O-])[O-]
- NADPH (MNXM738702; chebi:57783), C21H26N7O17P3, charge -4, SMILES NC(=O)C1=CN([C@@H]2O[C@H](COP(=O)([O-])OP(=O)([O-])OC[C@H]3O[C@@H](N4C=NC5=C4N=CN=C5N)[C@H](OP(=O)([O-])[O-])[C@@H]3O)[C@@H](O)[C@H]2O)C=CC1

The same reaction in each source database:
- ModelSEED: NADP + TRANS-D2-ENOYL-COA = NADPH + H+ + TETRADEHYDROACYL-COA

Names: 2,4-dienoyl-CoA reductase (NADPH2); 2,4-dienoyl-CoA reductase (NADPH); 4-enoyl coenzyme A (reduced nicotinamide adenine dinucleotide phosphate) reductase; 4-enoyl-CoA reductase; 4-enoyl-CoA reductase (NADPH2); RXN-7911.c; trans-2,3-didehydroacyl-CoA:NADP+ 4-oxidoreductase; RXN-7911.x; 2,4-dienoyl-CoA reductase [(2E)-enoyl-CoA-producing]
EC numbers: 1.3.1.34 (2,4-dienoyl-CoA reductase [(2E)-enoyl-CoA-producing])
Source identifiers: ModelSEED rxn24518, ModelSEED rxn28375
MetaNetX MNXR177035
